Pathway figure: Schematic diagram of the biosynthetic pathway of 6-sulfo-sLex located on biantennary mucin glycans
Paper: Elevated expression of L-selectin ligand in lymph node-derived human prostate cancer cells correlates with increased tumorigenicity. Prakash Radhakrishnan, et al. Glycoconj J. ;26(1):75-81. PMC2775476, F5

Caption: Schematic diagram of the biosynthetic pathway of 6-sulfo-sLex located on biantennary mucin glycans. Key glycosyltransferases and sulfotransferase involved in the biosynthesis of 6-sulfo-sLex on extended core 1 and core 2 branch structures are shown. [ppGalNAcTF, peptidyl N-acetylgalactosaminyltransferase; β3Gal-T1, β3-Galactosyltransferase-1; C2GnT-1, β1-6N-acetlyglucosaminyltransferase-1; GlcNAc6ST1, N-acetlyglucosaminyl-6-O-sulfotransferase-1; β4GalT-4, β4-Galactosyltransferase-4; FUT-7, α1–3 Fucosyltransferase-7; ST3Gal-III/IV, α2–3 sialyltransferase-III/IV; β3GlcNAcT-3, β3-N-acetlyglucosaminyltransferase-3; β4GalT, β4-galactosyltransferase]
